Enzyme: Transferred to 2.3.3.14
EC 4.1.3.21
Class: Lyases > Carbon-carbon lyases > Oxo-acid-lyases

[Comment]
  Transferred entry: homocitrate synthase. Now EC 2.3.3.14, homocitrate synthase

[History]
  EC 4.1.3.21 created 1972, deleted 2002
